Reaction: L-aspartate = L-Aspartate_biomass
Not balanced or not checked.
Compounds:
- L-aspartate (MNXM1364497; chebi:29991), C4H6NO4, charge -1, SMILES [NH3+][C@@H](CC(=O)[O-])C(=O)[O-]
- L-Aspartate_biomass (MNXM527737; seedM:cpd29802)

The same reaction in each source database:
- ModelSEED: L-Aspartate = L-Aspartate_biomass

Names: R_Bc8

Source identifiers: ModelSEED rxn34276
MetaNetX MNXR180608
